Pathway figure: Schematic flow chart of 13C-based metabolic flux analysis
Paper: Metabolic networks in motion: 13C-based flux analysis. Uwe Sauer. Mol Syst Biol. 2006;2:62-62. PMC1682028, F2

Caption: (A) Schematic flow chart of 13C-based metabolic flux analysis. Exemplary results for flux ratios and absolute fluxes are given in the bottom boxes. (B) Example of inferring relative fluxes through the three initial pathways of glucose catabolism in E. coli from mass spectrometry data. A positional label is introduced by feeding [1-13C]glucose, and 13C-pattern are detected in alanine, which derives its carbon backbone directly from pyruvate. Although unique isotope pattern occurs in intact alanine molecules, the lack of positional information in the detected mass distribution cannot discriminate between glycolysis and the ED pathway. For discrimination of these two pathways, additionally the C2–C3 moiety of alanine must be analyzed, which occurs by fragmentation in some MS instruments. For flux ratios, the relative contribution of these pathways to the formation of alanine (pyruvate) is calculated directly from the detected abundance of the different mass isotope isomers by probabilistic equations. For absolute fluxes, a best-fit flux solution is obtained by extensive computations that seek to minimize the error between fitted intracellular fluxes not only to the six shown, but also to all other detected mass spectra and physiological uptake and production rates.
